Type: protein
Organism: Homo sapiens

Targets:
1. [this protein] up-regulates NOTCH (protein family) by relocalization. PMID 15082708
2. [this protein] up-regulates NOTCH1 by relocalization. PMID 15082708

Regulator: CNTN6
Identifier: Q9UQ52
Protein name: Contactin-6